Organism: Escherichia coli K-12 MG1655
General function: plasma membrane

Gene Ontology:
Function: integral component of membrane; plasma membrane

Protein: Uncharacterized protein YfdY (yfdY, b2377, UniProt P76521)